Pathway: XMP biosynthesis via salvage pathway
Organism: Bacillus cereus (strain B4264)

Class: Purine metabolism

Sub-pathway: XMP from xanthine
Step 1 of 1: Xanthine phosphoribosyltransferase, gene xpt (BCB4264_A1626), UniProt B7HHX2, EC 2.4.2.22
  XMP + diphosphate = xanthine + 5-phospho-alpha-D-ribose 1-diphosphate [RHEA:10800]
  Location: Cytoplasm
  Function: Converts the preformed base xanthine, a product of nucleic acid breakdown, to xanthosine 5'-monophosphate (XMP), so it can be reused for RNA or DNA synthesis.
  Evidence for the pathway: by sequence model
